Pathway figure: Schematic representation of the renin angiotensin system
Paper: Angiotensins and Alzheimer's disease: a bench to bedside overview. Patrick G Kehoe. Alzheimers Res Ther. 2009;1(1):3-3. PMC2719108, F2
Possible Homo sapiens genes, matched automatically to the figure's text: ACE2, REN, AR, ACE, DAP, ATR

Caption: Schematic representation of the renin angiotensin system. Additional components of the renin angiotensin system (RAS) pathway have been identified in recent years, increasing its complexity. The 'classical' components of the system are highlighted in bold and by underlined text (modified from [] and incorporating parts of the discussion from []). Angiotensin metabolites are prefixed by Ang, with the number of amino acids present relative to the 14 amino acid angiotensinogen sequence order. Black arrows between peptide fragments denote enzymatic conversion steps catalyzed by a host of enzymes denoted in coloured circles or boxes according to the abbreviations listed below. Blue arrows from peptides to blue boxes denote receptor binding routes according to the main text. Note that the AngII metabolite AngIII is currently considered to be the main and a more potent mediator of many recognised AngII functions [], and the binding of AngIV to its receptor is believed to affect cognitive function []. Also note the ACE2-Ang(1–7)-Mas (receptor) axis, which is now currently believed to be a RAS internal regulatory mechanism to attenuate AngII-mediated functions (large red arrow centrally located in pathway; ACE2 is a recently discovered ACE homologue) []. Abbreviations: ACE, angiotensin-1 converting enzyme; AP, aminopeptidase; DAP, dipeptidyl aminopeptidase; PCP, carboxypeptidase; PO, propyl oligopeptidase; REN, renin.
